Reaction: NADH + acetyl-CoA + FADH2 + C13:0 fatty acyl-coa = FAD + pentadecanoyl-CoA + CoA + NAD(+) + H2O
Not balanced or not checked.
Compounds:
- NADH (MNXM10; chebi:57945), C21H27N7O14P2, charge -2, SMILES NC(=O)C1=CN([C@@H]2O[C@H](COP(=O)([O-])OP(=O)([O-])OC[C@H]3O[C@@H](N4C=NC5=C4N=CN=C5N)[C@H](O)[C@@H]3O)[C@@H](O)[C@H]2O)C=CC1
- acetyl-CoA (MNXM1104266; chebi:57288), C23H34N7O17P3S, charge -4, SMILES CC(=O)SCCNC(=O)CCNC(=O)[C@H](O)C(C)(C)COP(=O)([O-])OP(=O)([O-])OC[C@H]1O[C@@H](N2C=NC3=C2N=CN=C3N)[C@H](O)[C@@H]1OP(=O)([O-])[O-]
- FADH2 (MNXM1105762; chebi:58307), C27H33N9O15P2, charge -2, SMILES CC1=CC2=C(C=C1C)N(C[C@H](O)[C@H](O)[C@H](O)COP(=O)([O-])OP(=O)([O-])OC[C@H]1O[C@@H](N3C=NC4=C3N=CN=C4N)[C@H](O)[C@@H]1O)C1=C(N2)C(=O)NC(=O)N1
- C13:0 fatty acyl-coa (MNXM164614; biggM:c130coa)
- FAD (MNXM1364149; chebi:57692), C27H33N9O15P2, charge 0, SMILES CC1=CC2=C(C=C1C)N(C[C@H](O)[C@H](O)[C@H](O)COP(=O)(O)OP(=O)(O)OC[C@H]1O[C@@H](N3C=NC4=C3N=CN=C4N)[C@H](O)[C@@H]1O)C1=NC(=O)NC(=O)C1=N2
- pentadecanoyl-CoA (MNXM1370960; chebi:74309), C36H60N7O17P3S, charge -4, SMILES CCCCCCCCCCCCCCC(=O)SCCNC(=O)CCNC(=O)[C@H](O)C(C)(C)COP(=O)([O-])OP(=O)([O-])OC[C@H]1O[C@@H](N2C=NC3=C2N=CN=C3N)[C@H](O)[C@@H]1OP(=O)([O-])[O-]
- CoA (MNXM727276; chebi:57287), C21H32N7O16P3S, charge -4, SMILES CC(C)(COP(=O)([O-])OP(=O)([O-])OC[C@H]1O[C@@H](N2C=NC3=C2N=CN=C3N)[C@H](O)[C@@H]1OP(=O)([O-])[O-])[C@@H](O)C(=O)NCCC(=O)NCCS
- NAD(+) (MNXM8; chebi:57540), C21H26N7O14P2, charge -1, SMILES NC(=O)C1=CC=C[N+]([C@@H]2O[C@H](COP(=O)([O-])OP(=O)([O-])OC[C@H]3O[C@@H](N4C=NC5=C4N=CN=C5N)[C@H](O)[C@@H]3O)[C@@H](O)[C@H]2O)=C1
- H2O (WATER; mnx:WATER), H2O, charge 0, SMILES [H]O[H]

The same reaction in each source database:
- BiGG: Acetyl-CoA + Flavin adenine dinucleotide reduced + H+ + Nicotinamide adenine dinucleotide - reduced + C13:0 fatty acyl-coa = Coenzyme A + Flavin adenine dinucleotide oxidized + H2O H2O + Nicotinamide adenine dinucleotide + Pentadecanoyl Coenzyme A

Names: Beta oxidation of long chain fatty acid (odd chain)

Source identifiers: BiGG FAOXC150130m
MetaNetX MNXR99290
